propylene dichloride
Homo sapiens, Comparative Toxicogenomics Database, MeSH C004765

Propylene dichloride affects the expression of mRNA:
- AICDA (PMID 30452740)

Propylene dichloride results in increased phosphorylation of protein:
- H2AX (PMID 28300663)

Propylene dichloride results in increased expression of mRNA:
- TNF (PMID 30452740)

Propylene dichloride affects the localization of protein:
- TP53BP1 (PMID 28300663)

Interactions in context:
- CYP2E1 protein results in increased oxidation of propylene dichloride (PMID 1664256)
- 1-aminobenzotriazole inhibits the reaction [propylene dichloride results in increased phosphorylation of H2AX protein] (PMID 28300663)
- 2-morpholin-4-yl-6-thianthren-1-yl-pyran-4-one inhibits the reaction [propylene dichloride results in increased phosphorylation of H2AX protein] (PMID 28300663)
- Acetylcysteine inhibits the reaction [propylene dichloride results in increased phosphorylation of H2AX protein] (PMID 28300663)
- Disulfiram inhibits the reaction [propylene dichloride results in increased phosphorylation of H2AX protein] (PMID 28300663)
- Fomepizole inhibits the reaction [propylene dichloride results in increased phosphorylation of H2AX protein] (PMID 28300663)

Effects on cell and tissue processes:
- propylene dichloride results in increased cellular response to DNA damage stimulus, in Bile Ducts, Epithelial Cells, Cell Line, Transformed (PMID 28300663)
- propylene dichloride results in increased cellular response to DNA damage stimulus, in Hepatocytes, Cell Line (PMID 28300663)
- Acetylcysteine inhibits the reaction [propylene dichloride results in increased reactive oxygen species biosynthetic process], in Hepatocytes, Cell Line (PMID 28300663)
- Disulfiram inhibits the reaction [propylene dichloride results in increased reactive oxygen species biosynthetic process], in Hepatocytes, Cell Line (PMID 28300663)
- Fomepizole inhibits the reaction [propylene dichloride results in increased reactive oxygen species biosynthetic process], in Hepatocytes, Cell Line (PMID 28300663)
- propylene dichloride results in increased reactive oxygen species biosynthetic process, in Hepatocytes, Cell Line (PMID 28300663)
